IKK alpha
Homo sapiens, Phospho.ELM

Substrates and sites (5):
- NFKB2 (nuclear factor kappa B subunit 2): S872 VKEDSAYGSQSVEQEAEKLGP; PMID 15310758
- NCOR2 (nuclear receptor corepressor 2): S2410 GGKAKVSGRPSSRKAKSPAPG; PMID 15494311
- CCND1 (cyclin D1): T286 EEEEEVDLACTPTDVRDVDI; PMID 16103118
- NFKB1 (nuclear factor kappa B subunit 1): S923 QQIDELRDSDSVCDSGVETSF; S927 ELRDSDSVCDSGVETSFRKLS; PMID 11158290, 10469655, 12482991
- RELA (RELA proto-oncogene, NF-kB subunit): S536 GLLSGDEDFSSIADMDFSALL; PMID 15489227
